(E)-coniferol + acetyl-CoA = (E)-coniferyl acetate + CoA
Rhea reaction RHEA:64616

Left side:
- (E)-coniferol [coniferol]: CHEBI:17745; formula C10H12O3, charge 0; SMILES COc1cc(/C=C/CO)ccc1O
- acetyl-CoA [acetyl-CoA(4−)]: CHEBI:57288; formula C23H34N7O17P3S, charge -4; SMILES CC(=O)SCCNC(=O)CCNC(=O)[C@H](O)C(C)(C)COP(=O)([O-])OP(=O)([O-])OC[C@H]1O[C@@H](n2cnc3c(N)ncnc32)[C@H](O)[C@@H]1OP(=O)([O-])[O-]
Right side:
- (E)-coniferyl acetate [coniferyl acetate]: CHEBI:47905; formula C12H14O4, charge 0; SMILES COc1cc(/C=C/COC(C)=O)ccc1O
- CoA [coenzyme A(4−)]: CHEBI:57287; formula C21H32N7O16P3S, charge -4; SMILES CC(C)(COP(=O)([O-])OP(=O)([O-])OC[C@H]1O[C@@H](n2cnc3c(N)ncnc32)[C@H](O)[C@@H]1OP(=O)([O-])[O-])[C@@H](O)C(=O)NCCC(=O)NCCS
Reaction SMILES (left to right): COC1=CC(/C=C/CO)=CC=C1O.CC(=O)SCCNC(=O)CCNC(=O)[C@H](O)C(C)(C)COP(=O)([O-])OP(=O)([O-])OC[C@H]1O[C@@H](N2C=NC3=C2N=CN=C3N)[C@H](O)[C@@H]1OP(=O)([O-])[O-]>>COC1=CC(/C=C/COC(C)=O)=CC=C1O.CC(C)(COP(=O)([O-])OP(=O)([O-])OC[C@H]1O[C@@H](N2C=NC3=C2N=CN=C3N)[C@H](O)[C@@H]1OP(=O)([O-])[O-])[C@@H](O)C(=O)NCCC(=O)NCCS
Status: approved, chemically balanced.
Cross-references: MetaCyc RXN-9244; KEGG R10253

Enzymes curated in Swiss-Prot (1 proteins, 1 organisms):
- Petunia hybrida (Petunia): CFAT, Coniferyl alcohol acyltransferase (A1XWY7; physiological direction left-to-right; experimental; PMID:17241449)

Literature: PMID:17241449
